Organism: Homo sapiens

Complexes listed under this subunit:
- [this subunit] x4 [PDB; PDB:2qtj]

Subunit: Q6MZW0